Cytokine-mediated immune–epithelial crosstalk in inflammatory bowel diseases
Cytokine-Mediated Crosstalk between Immune Cells and Epithelial Cells in the Gut. Mousumi Mahapatro, et al. Cells. 2021 Jan;10(1):111. PMC7827439, Figure 3

Cytokine-mediated immune–epithelial crosstalk in inflammatory bowel diseases. APC, antigen-presenting cell; ICAM, intercellular adhesion molecule-1; MLCK, myosin light chain kinase; MMP, matrix metalloproteinase; OSM, Oncostatin M; OSMR, Oncostatin M receptor; RIPK3, receptor interacting serine/threonine kinase 3; WISP-1, WNT 1-inducible signaling pathway protein 1.

Text mining of the figure suggests these Homo sapiens genes: IL33, TNF, TH, APC, OSM
